Caption: The Q cycle depicted schematically is based on Trumpower et al. and Snyder et al. [, ] showing the pathway of electron transfer from reduced Q6 (QH2) to cytochrome c. At the P site, two electrons are transferred in a concerted manner from QH2 to the iron-sulfur protein and to cytochrome bL. Myxothiazol (Myx) binds to the P site and prevents electron transfer to the Rieske protein. At the N site, coenzyme Q (Q) is reduced by cytochrome bH first to the semiquinone and then to QH2. This step is inhibited by antimycin (Ant), which binds to the N site. The stippled arrows show the pathway of reduction of coenzyme Q to the semiquinone at the P site in the presence of antimycin A or myxothiazol. The semiquinone formed in the presence of myxothiazol is the result of a slow leak of electrons to the iron sulfur protein [].
Paper: Saccharomyces cerevisiae coq10 null mutants are responsive to antimycin A. Cleverson Busso, et al. FEBS J. ;277(21):4530-4538. PMC3155804, F1
Pathway figure: Saccharomyces cerevisiae coq10 null mutants are responsive to antimycin A
